Relations of Homo sapiens BEAN1-AS1 in Comparative Toxicogenomics Database, through Pathway Commons

BEAN1-AS1 is affected by S-(1,2-dichlorovinyl)-L-cysteine [PMID 35811015]; cadmium atom [PMID 35301059]; lipopolysaccharide [PMID 35811015].